MetaCyc pathway: glutathione amide metabolism

4 reactions in ModelSEED biochemistry, ordered through shared intermediates.

1. rxn16405 | glutathione amide:NAD+ oxidoreductase | NAD + 2 Glutathione amide <=> NADH + H+ + Glutathione amide disulfide | EC 1.8.1.16; dG'0 3.1 +/- 1.5 kcal/mol (dGPredictor)
2. rxn16407 | glutathione amide:hydrogen-peroxide oxidoreductase | H2O2 + 2 Glutathione amide => 2 H2O + Glutathione amide disulfide | EC 1.11.1.17
3. rxn24196 | RXN-6703.c | H2S + Glutathione amide => H+ + GASSH
4. rxn45545 | unnamed reaction | H2S + Glutathione amide + Acceptor <=> GASSH + Donor-H2 | EC 1.8.99.-

Classes: Reductant Biosynthesis; Cofactor, Prosthetic Group, Electron Carrier, and Vitamin Biosynthesis